WWP1: pathway-derived functional interactions
Reactome functional interaction network. Organism: Homo sapiens.

- WWP1 acts on [activation, same complex, shared input] ERBB4.
- WWP1 acts on [activation] NRG1, TP63.
- WWP1 acts on [catalysis, same complex, shared input] RPS27A, UBA52, UBB, UBC.
- WWP1 acts on [catalysis] SCNN1A, SCNN1B, SCNN1D, SCNN1G.
- WWP1 is acted on by [activation] WNK1, WNK2, WNK3, WNK4.
- WWP1 is acted on by [catalysis] ADRM1, PSMA1, PSMA2, PSMA3, PSMA4, PSMA5, PSMA6, PSMA7, PSMB1, PSMB2, PSMB3, PSMB4, PSMB5, PSMB6, PSMB7, PSMC1, PSMC2, PSMC3, PSMC4, PSMC5, PSMC6, PSMD1, PSMD11, PSMD12, PSMD13, PSMD14, PSMD2, PSMD3, PSMD6, PSMD7, PSMD8, SEM1.
- WWP1 is functionally linked, without direction, to [same complex, shared input] HIVEP3, RUNX2, TGFBR1, TGFBR2.
- WWP1 is functionally linked, without direction, to [same complex] RAF1, SGK1, SGK2, SGK3, SMAD7, TSC22D3.